Peptidoglycan recycling in Salmonella typhimurium (strain LT2 / SGSC1412 / ATCC 700720)

Class: Cell wall biogenesis

Member: Anhydro-N-acetylmuramic acid kinase, gene anmK (STM1446), UniProt Q8ZPN1, EC 2.7.1.170
  1,6-anhydro-N-acetyl-beta-muramate + ATP + H2O = N-acetyl-D-muramate 6-phosphate + ADP + H(+) [RHEA:24952]
  Function: Catalyzes the specific phosphorylation of 1,6-anhydro-N-acetylmuramic acid (anhMurNAc) with the simultaneous cleavage of the 1,6-anhydro ring, generating MurNAc-6-P. Is required for the utilization of anhMurNAc either imported from the medium or derived from its own cell wall murein, and thus plays a role in cell wall recycling.
  Evidence for the pathway: by sequence model
Member: N-acetylmuramic acid 6-phosphate etherase, gene murQ (STM2571), UniProt Q8ZN25, EC 4.2.1.126
  N-acetyl-D-muramate 6-phosphate + H2O = N-acetyl-D-glucosamine 6-phosphate + (R)-lactate [RHEA:26410]
  Evidence for the pathway: by sequence model
Member: N-acetyl-D-glucosamine kinase, gene nagK (STM1220), UniProt Q8ZPZ9, EC 2.7.1.59
  N-acetyl-D-glucosamine + ATP = N-acetyl-D-glucosamine 6-phosphate + ADP + H(+) [RHEA:17417]
  Function: Catalyzes the phosphorylation of N-acetyl-D-glucosamine (GlcNAc) derived from cell-wall degradation, yielding GlcNAc-6-P.
Member: Beta-hexosaminidase, gene nagZ (STM1209), UniProt Q8ZQ06, EC 3.2.1.52
  Hydrolysis of terminal non-reducing N-acetyl-D-hexosamine residues in N-acetyl-beta-D-hexosaminides. PMID:23177201, PMID:24009110
  Location: Cytoplasm
  Function: Plays a role in peptidoglycan recycling by cleaving the terminal beta-1,4-linked N-acetylglucosamine (GlcNAc) from peptide-linked peptidoglycan fragments, giving rise to free GlcNAc, anhydro-N-acetylmuramic acid and anhydro-N-acetylmuramic acid-linked peptides. Plays a role in beta-lactam antibiotic resistance via its role in generating anhydro-N-acetylmuramic acid-linked peptides; these peptides function as signaling molecules that induce high-level expression of the beta-lactamase AmpC.
  Evidence for the pathway: by sequence model
